Ribosomal RNA small subunit methyltransferase I (gene RSMI, UniProt Q9ZLS8, HMDBP12083); also called 16S rRNA 2'-O-ribose C1402 methyltransferase, rRNA (cytidine-2'-O-)-methyltransferase RsmI

Organism: Helicobacter pylori J99
EC: 2.1.1.198
Specific function: Catalyzes the 2'-O-methylation of the ribose of cytidine 1402 (C1402) in 16S rRNA.
Domains: TP_methylase (PF00590)

Associated metabolites:
2'-O-Methylcytidine

Gene Ontology:
Biological process: enzyme-directed rRNA 2'-O-methylation
Cellular component: cytoplasm
Molecular function: rRNA (cytosine-2'-O-)-methyltransferase activity

References:
PMID 9923682